SCGB2A2
Organism: Homo sapiens
Identifier: Q13296
Protein name: Mammaglobin-A

Regulation collected from pathway and interaction resources:
CTNNB1 (Catenin beta-1) induces transcription of SCGB2A2 [TFactS; PMID 12782598]

Intercellular roles and location: ecm, intracellular, ligand regulator, secreted